Possible Homo sapiens genes, matched automatically to the figure's text: VHL, BNIP3L, EPO

Caption: Transcriptional regulation of HIF induced by hypoxia, adapted from (3). (A) Hypoxia inhibits the proteasomal degradation of HIF-α and promotes its translocation into the nucleus. Following interaction with HIF-β, this complex synergistically activates the transcription of target genes, thereby enhancing cellular adaptation to hypoxic conditions. (B) The specific role of HIF-1α in different cell types is discussed. In mitochondria, elevated levels of HIF enhance the upregulation of BNIP3L, resulting in increased mitophagy and decreased ROS production. Elevated ROS levels compromise the integrity of cellular tight junction proteins, including ZO-1, Occludin, and Claudin-5, which in turn increases vascular permeability and contributes to vasogenic cerebral edema. In endothelial cells, the accumulation of HIF-1 results in the upregulation of VEGF, consequently increasing vascular permeability, compromising the integrity of the blood-brain barrier, and inducing vasogenic cerebral edemaIn microglia, HIF activation of the NF-κB signaling pathway facilitates the release of proinflammatory cytokines, such as IL-6, IL-1β, and TNF-α, increases vascular permeability, and contributes to cerebral edema
Paper: Oxygen metabolism abnormalities and high-altitude cerebral edema. Zhi Li, et al. Front Immunol. 2025;16(NA). PMC11961428, F2
Pathway figure: Transcriptional regulation of HIF induced by hypoxia, adapted from (3)
